# 4'-demethylrebeccamycin D-glucose-lyase
KEGG reaction R09568

[Equation]
4'-O-Demethylrebeccamycin + H2O <=> Dichloroarcyriaflavin A + beta-D-Glucose

[Compounds]
- H2O (C00001, H2O)
- beta-D-Glucose (C00221, C6H12O6)
- Dichloroarcyriaflavin A (C19699, C20H9Cl2N3O2)
- 4'-O-Demethylrebeccamycin (C19700, C26H19Cl2N3O7)

[Substrate-product pairs]
- beta-D-Glucose / 4'-O-Demethylrebeccamycin (RC00318)
- Dichloroarcyriaflavin A / 4'-O-Demethylrebeccamycin (RC00611)

[Pathways]
- Staurosporine biosynthesis (map00404)
- Metabolic pathways (map01100)
- Biosynthesis of secondary metabolites (map01110)

[Modules]
- Rebeccamycin biosynthesis, tryptophan => rebeccamycin (M00789)

[Enzymes]
- 4'-demethylrebeccamycin synthase (EC 4.3.3.5)

[Orthologs]
- 4'-demethylrebeccamycin synthase (rebG, K19888)

[Cross-references]
- RHEA: 27400
